# TTC3
Organism: Homo sapiens
Identifier: P53804
Protein name: E3 ubiquitin-protein ligase TTC3

Regulation collected from pathway and interaction resources:
- AKT1 (RAC-alpha serine/threonine-protein kinase) activates TTC3 [IntAct, PhosphoSite, SIGNOR, dbPTM, iPTMnet; PMID 20059950]
- BIRC6+RPS27A complex activates TTC3 [SIGNOR; PMID 34199813]
- BIRC6+UBA52 complex activates TTC3 [SIGNOR; PMID 34199813]
- BIRC6+UBB complex activates TTC3 [SIGNOR; PMID 34199813]
- BIRC6+UBC complex activates TTC3 [SIGNOR; PMID 34199813]
- MYC (Myc proto-oncogene protein) activates TTC3 [SPIKE; PMID 17093053]
- RPS27A+UBE2A complex activates TTC3 [SIGNOR; PMID 34199813]
- RPS27A+UBE2B complex activates TTC3 [SIGNOR; PMID 34199813]
- RPS27A+UBE2C complex activates TTC3 [SIGNOR; PMID 34199813]
- RPS27A+UBE2D1 complex activates TTC3 [SIGNOR; PMID 34199813]
- RPS27A+UBE2D2 complex activates TTC3 [SIGNOR; PMID 34199813]
- RPS27A+UBE2D3 complex activates TTC3 [SIGNOR; PMID 34199813]
- RPS27A+UBE2D4 complex activates TTC3 [SIGNOR; PMID 34199813]
- RPS27A+UBE2E1 complex activates TTC3 [SIGNOR; PMID 34199813]
- RPS27A+UBE2E2 complex activates TTC3 [SIGNOR; PMID 34199813]
- RPS27A+UBE2E3 complex activates TTC3 [SIGNOR; PMID 34199813]
- RPS27A+UBE2G1 complex activates TTC3 [SIGNOR; PMID 34199813]
- RPS27A+UBE2G2 complex activates TTC3 [SIGNOR; PMID 34199813]
- RPS27A+UBE2H complex activates TTC3 [SIGNOR; PMID 34199813]
- RPS27A+UBE2I complex activates TTC3 [SIGNOR; PMID 34199813]
- RPS27A+UBE2J1 complex activates TTC3 [SIGNOR; PMID 34199813]
- RPS27A+UBE2J2 complex activates TTC3 [SIGNOR; PMID 34199813]
- RPS27A+UBE2K complex activates TTC3 [SIGNOR; PMID 34199813]
- RPS27A+UBE2L3 complex activates TTC3 [SIGNOR; PMID 34199813]
- RPS27A+UBE2L5 complex activates TTC3 [SIGNOR; PMID 34199813]
- RPS27A+UBE2L6 complex activates TTC3 [SIGNOR; PMID 34199813]
- RPS27A+UBE2M complex activates TTC3 [SIGNOR; PMID 34199813]
- RPS27A+UBE2N complex activates TTC3 [SIGNOR; PMID 34199813]
- RPS27A+UBE2NL complex activates TTC3 [SIGNOR; PMID 34199813]
- RPS27A+UBE2Q1 complex activates TTC3 [SIGNOR; PMID 34199813]
- RPS27A+UBE2Q2 complex activates TTC3 [SIGNOR; PMID 34199813]
- RPS27A+UBE2R2 complex activates TTC3 [SIGNOR; PMID 34199813]
- RPS27A+UBE2S complex activates TTC3 [SIGNOR; PMID 34199813]
- RPS27A+UBE2T complex activates TTC3 [SIGNOR; PMID 34199813]
- RPS27A+UBE2U complex activates TTC3 [SIGNOR; PMID 34199813]
- RPS27A+UBE2V1 complex activates TTC3 [SIGNOR; PMID 34199813]
- RPS27A+UBE2V2 complex activates TTC3 [SIGNOR; PMID 34199813]
- RPS27A+UBE2W complex activates TTC3 [SIGNOR; PMID 34199813]
- RPS27A+UBE2Z complex activates TTC3 [SIGNOR; PMID 34199813]
- UBA52+UBE2A complex activates TTC3 [SIGNOR; PMID 34199813]
- UBA52+UBE2B complex activates TTC3 [SIGNOR; PMID 34199813]
- UBA52+UBE2C complex activates TTC3 [SIGNOR; PMID 34199813]
- UBA52+UBE2D1 complex activates TTC3 [SIGNOR; PMID 34199813]
- UBA52+UBE2D2 complex activates TTC3 [SIGNOR; PMID 34199813]
- UBA52+UBE2D3 complex activates TTC3 [SIGNOR; PMID 34199813]
- UBA52+UBE2D4 complex activates TTC3 [SIGNOR; PMID 34199813]
- UBA52+UBE2E1 complex activates TTC3 [SIGNOR; PMID 34199813]
- UBA52+UBE2E2 complex activates TTC3 [SIGNOR; PMID 34199813]
- UBA52+UBE2E3 complex activates TTC3 [SIGNOR; PMID 34199813]
- UBA52+UBE2G1 complex activates TTC3 [SIGNOR; PMID 34199813]
- UBA52+UBE2G2 complex activates TTC3 [SIGNOR; PMID 34199813]
- UBA52+UBE2H complex activates TTC3 [SIGNOR; PMID 34199813]
- UBA52+UBE2I complex activates TTC3 [SIGNOR; PMID 34199813]
- UBA52+UBE2J1 complex activates TTC3 [SIGNOR; PMID 34199813]
- UBA52+UBE2J2 complex activates TTC3 [SIGNOR; PMID 34199813]
- UBA52+UBE2K complex activates TTC3 [SIGNOR; PMID 34199813]
- UBA52+UBE2L3 complex activates TTC3 [SIGNOR; PMID 34199813]
- UBA52+UBE2L5 complex activates TTC3 [SIGNOR; PMID 34199813]
- UBA52+UBE2L6 complex activates TTC3 [SIGNOR; PMID 34199813]
- UBA52+UBE2M complex activates TTC3 [SIGNOR; PMID 34199813]
- UBA52+UBE2N complex activates TTC3 [SIGNOR; PMID 34199813]
- UBA52+UBE2NL complex activates TTC3 [SIGNOR; PMID 34199813]
- UBA52+UBE2Q1 complex activates TTC3 [SIGNOR; PMID 34199813]
- UBA52+UBE2Q2 complex activates TTC3 [SIGNOR; PMID 34199813]
- UBA52+UBE2R2 complex activates TTC3 [SIGNOR; PMID 34199813]
- UBA52+UBE2S complex activates TTC3 [SIGNOR; PMID 34199813]
- UBA52+UBE2T complex activates TTC3 [SIGNOR; PMID 34199813]
- UBA52+UBE2U complex activates TTC3 [SIGNOR; PMID 34199813]
- UBA52+UBE2V1 complex activates TTC3 [SIGNOR; PMID 34199813]
- UBA52+UBE2V2 complex activates TTC3 [SIGNOR; PMID 34199813]
- UBA52+UBE2W complex activates TTC3 [SIGNOR; PMID 34199813]
- UBA52+UBE2Z complex activates TTC3 [SIGNOR; PMID 34199813]
- UBB+UBE2A complex activates TTC3 [SIGNOR; PMID 34199813]
- UBB+UBE2B complex activates TTC3 [SIGNOR; PMID 34199813]
- UBB+UBE2C complex activates TTC3 [SIGNOR; PMID 34199813]
- UBB+UBE2D1 complex activates TTC3 [SIGNOR; PMID 34199813]
- UBB+UBE2D2 complex activates TTC3 [SIGNOR; PMID 34199813]
- UBB+UBE2D3 complex activates TTC3 [SIGNOR; PMID 34199813]
- UBB+UBE2D4 complex activates TTC3 [SIGNOR; PMID 34199813]
- UBB+UBE2E1 complex activates TTC3 [SIGNOR; PMID 34199813]
- UBB+UBE2E2 complex activates TTC3 [SIGNOR; PMID 34199813]
- UBB+UBE2E3 complex activates TTC3 [SIGNOR; PMID 34199813]
- UBB+UBE2G1 complex activates TTC3 [SIGNOR; PMID 34199813]
- UBB+UBE2G2 complex activates TTC3 [SIGNOR; PMID 34199813]
- UBB+UBE2H complex activates TTC3 [SIGNOR; PMID 34199813]
- UBB+UBE2I complex activates TTC3 [SIGNOR; PMID 34199813]
- UBB+UBE2J1 complex activates TTC3 [SIGNOR; PMID 34199813]
- UBB+UBE2J2 complex activates TTC3 [SIGNOR; PMID 34199813]
- UBB+UBE2K complex activates TTC3 [SIGNOR; PMID 34199813]
- UBB+UBE2L3 complex activates TTC3 [SIGNOR; PMID 34199813]
- UBB+UBE2L5 complex activates TTC3 [SIGNOR; PMID 34199813]
- UBB+UBE2L6 complex activates TTC3 [SIGNOR; PMID 34199813]
- UBB+UBE2M complex activates TTC3 [SIGNOR; PMID 34199813]
- UBB+UBE2N complex activates TTC3 [SIGNOR; PMID 34199813]
- UBB+UBE2NL complex activates TTC3 [SIGNOR; PMID 34199813]
- UBB+UBE2Q1 complex activates TTC3 [SIGNOR; PMID 34199813]
- UBB+UBE2Q2 complex activates TTC3 [SIGNOR; PMID 34199813]
- UBB+UBE2R2 complex activates TTC3 [SIGNOR; PMID 34199813]
- UBB+UBE2S complex activates TTC3 [SIGNOR; PMID 34199813]
- UBB+UBE2T complex activates TTC3 [SIGNOR; PMID 34199813]
- UBB+UBE2U complex activates TTC3 [SIGNOR; PMID 34199813]
- UBB+UBE2V1 complex activates TTC3 [SIGNOR; PMID 34199813]
- UBB+UBE2V2 complex activates TTC3 [SIGNOR; PMID 34199813]
- UBB+UBE2W complex activates TTC3 [SIGNOR; PMID 34199813]
- UBB+UBE2Z complex activates TTC3 [SIGNOR; PMID 34199813]
- UBC+UBE2A complex activates TTC3 [SIGNOR; PMID 34199813]
- UBC+UBE2B complex activates TTC3 [SIGNOR; PMID 34199813]
- UBC+UBE2C complex activates TTC3 [SIGNOR; PMID 34199813]
- UBC+UBE2D1 complex activates TTC3 [SIGNOR; PMID 34199813]
- UBC+UBE2D2 complex activates TTC3 [SIGNOR; PMID 34199813]
- UBC+UBE2D3 complex activates TTC3 [SIGNOR; PMID 34199813]
- UBC+UBE2D4 complex activates TTC3 [SIGNOR; PMID 34199813]
- UBC+UBE2E1 complex activates TTC3 [SIGNOR; PMID 34199813]
- UBC+UBE2E2 complex activates TTC3 [SIGNOR; PMID 34199813]
- UBC+UBE2E3 complex activates TTC3 [SIGNOR; PMID 34199813]
- UBC+UBE2G1 complex activates TTC3 [SIGNOR; PMID 34199813]
- UBC+UBE2G2 complex activates TTC3 [SIGNOR; PMID 34199813]
- UBC+UBE2H complex activates TTC3 [SIGNOR; PMID 34199813]
- UBC+UBE2I complex activates TTC3 [SIGNOR; PMID 34199813]
- UBC+UBE2J1 complex activates TTC3 [SIGNOR; PMID 34199813]
- UBC+UBE2J2 complex activates TTC3 [SIGNOR; PMID 34199813]
- UBC+UBE2K complex activates TTC3 [SIGNOR; PMID 34199813]
- UBC+UBE2L3 complex activates TTC3 [SIGNOR; PMID 34199813]
- UBC+UBE2L5 complex activates TTC3 [SIGNOR; PMID 34199813]
- UBC+UBE2L6 complex activates TTC3 [SIGNOR; PMID 34199813]
- UBC+UBE2M complex activates TTC3 [SIGNOR; PMID 34199813]
- UBC+UBE2N complex activates TTC3 [SIGNOR; PMID 34199813]
- UBC+UBE2NL complex activates TTC3 [SIGNOR; PMID 34199813]
- UBC+UBE2Q1 complex activates TTC3 [SIGNOR; PMID 34199813]
- UBC+UBE2Q2 complex activates TTC3 [SIGNOR; PMID 34199813]
- UBC+UBE2R2 complex activates TTC3 [SIGNOR; PMID 34199813]
- UBC+UBE2S complex activates TTC3 [SIGNOR; PMID 34199813]
- UBC+UBE2T complex activates TTC3 [SIGNOR; PMID 34199813]
- UBC+UBE2U complex activates TTC3 [SIGNOR; PMID 34199813]
- UBC+UBE2V1 complex activates TTC3 [SIGNOR; PMID 34199813]
- UBC+UBE2V2 complex activates TTC3 [SIGNOR; PMID 34199813]
- UBC+UBE2W complex activates TTC3 [SIGNOR; PMID 34199813]
- UBC+UBE2Z complex activates TTC3 [SIGNOR; PMID 34199813]
- EGR1 (Early growth response protein 1) regulates transcription of TTC3 [ENCODE-proximal, JASPAR, PAZAR, ReMap, DoRothEA confidence B; PMID 20690147]
- Phosphorylation at Ser378 by AKT1 [PhosphoSite, SIGNOR, dbPTM; PMID 20059950]
- Binding partners, no direction known: ATF7IP [HPRD, SPIKE; PMID 15231748]; PABPC1 [ELM, LMPID; PMID 16554297]

Intercellular roles and location: intracellular, transmembrane, transmembrane predicted